Caption: Potential model of fatty acid synthesis pathways based on protein changes during chronic nitrogen depletion. SCS, Succinyl-CoA synthetase; TECR, trans-2-enoyl-CoA reductase. The numbers represent fold change of proteins in relative abundance. Dashed lines mean that no related proteins were detected in this pathway. [See online article for color version of this figure.]
Paper: Responses of Nannochloropsis oceanica IMET1 to Long-Term Nitrogen Starvation and Recovery. Hong-Po Dong, et al. Plant Physiol. 2013 Jun;162(2):1110-1126. PMC3668043, Figure 12
Pathway figure: Potential model of fatty acid synthesis pathways based on protein changes during chronic nitrogen depletion
